uORF-mediated translational regulation in the asexual stage

Organism: Plasmodium falciparum 3D7
Source: Malaria Parasite Metabolic Pathways (MPMP)

Category: Genetic Information Processing > Translation

Roles in the map and the genes that fill them:
- eIF2a: PF3D7_0728000 (eukaryotic translation initiation factor 2 subunit alpha, putative)
- PfelK1 (EC 2.7.11.1): PF3D7_1444500 (eukaryotic initiation factor 2alpha kinase 1)
- PfPK4 (EC 2.7.11.1): PF3D7_0628200 (eukaryotic translation initiation factor 2-alpha kinase)
- translation-enhancing factor: PF3D7_0202400
- var2csa: PF3D7_1200600 (erythrocyte membrane protein 1, PfEMP1)
